dynorphin A-(1-11)-NH2, Nalpha-benzylTyr(1)-cyclo(Asp(5)-Dap(8))-
organism not stated, Comparative Toxicogenomics Database, MeSH C502814

Interactions in context:
- dynorphin A-(1-11)-NH2, Nalpha-benzylTyr(1)-cyclo(Asp(5)-Dap(8))- binds to and results in decreased activity of OPRK1 protein (PMID 19841255)
